A logical model (Homo sapiens)

Compartments: Endocytosis (size 1)

Species
- STAM: symbol qual_STAM; KEGG hsa:10254; KEGG hsa:8027; GeneID 10254; GeneID 8027; OMIM:606244; OMIM:601899; Ensembl ENSG00000115145; Ensembl ENSG00000136738. Original Kegg Entry Description for “STAM2, DKFZp564C047, Hbp, STAM2A, STAM2B”: signal transducing adaptor molecule (SH3 domain and ITAM motif) 2 Description for “STAM, DKFZp686J2352, STAM-1, STAM1”: signal transducing adaptor molecule (SH3 domain and ITAM motif) 1
- HGS: symbol qual_HGS; KEGG hsa:9146; GeneID 9146; OMIM:604375; Ensembl ENSG00000185359; UniProt O14964 HGS; hgnc HGNC:4897. Original Kegg Entry Description for “HGS, FLJ11421, FLJ39878, HRS”: hepatocyte growth factor-regulated tyrosine kinase substrate
- 1-Phosphatidyl-1D-myo-inositol 3-phosphate: symbol qual_SId_Phosphatidyl1Dmyoinositol_3phosphate; KEGG C04549; CHEBI:17283. Original Kegg Entry 1,2-Diacyl-sn-glycero-3-phospho-(1'-myo-inositol-3'-phosphate) All given names: 1-Phosphatidyl-1D-myo-inositol 3-phosphate 1,2-Diacyl-sn-glycero-3-phospho-(1'-myo-inositol-3'-phosphate) Formula: C11H18O16P2R2
- STAMBP: symbol qual_STAMBP; KEGG hsa:10617; GeneID 10617; OMIM:606247; Ensembl ENSG00000124356; UniProt O95630 STAMBP; hgnc HGNC:16950; EC 3.1.2.15. Original Kegg Entry Description for “STAMBP, AMSH, MGC126516, MGC126518”: STAM binding protein (EC:3.1.2.15)
- USP8: symbol qual_USP8; KEGG hsa:9101; GeneID 9101; OMIM:603158; Ensembl ENSG00000138592; UniProt P40818 USP8; UniProt B3KRK3; UniProt Q05DF5; hgnc HGNC:12631. Original Kegg Entry Description for “USP8, FLJ34456, HumORF8, KIAA0055, MGC129718, UBPY”: ubiquitin specific peptidase 8 (EC:3.4.19.12)
- Lysosome: symbol qual_Lysosome; KEGG hsa04142; GO:0005764. Original Kegg Entry Lysosome - Homo sapiens (human)
- EGF: symbol qual_EGF; KEGG hsa:1950; GeneID 1950; OMIM:131530; Ensembl ENSG00000138798; UniProt P01133 EGF; UniProt E7EVD2 EGF; hgnc HGNC:3229. Original Kegg Entry Description for “EGF, HOMG4, URG”: epidermal growth factor
- DNM: symbol qual_DNM; KEGG hsa:10059; KEGG hsa:1759; KEGG hsa:1785; KEGG hsa:26052; GeneID 10059; GeneID 1759; GeneID 1785; GeneID 26052. Original Kegg Entry Description for “DNM1L, DLP1, DRP1, DVLP, DYMPLE, DYNIV-11, FLJ41912, HDYNIV, VPS1”: dynamin 1-like (EC:3.6.5.5) Description for “DNM1, DNM”: dynamin 1 (EC:3.6.5.5) Description for “DNM2, CMT2M, CMTDI1, CMTDIB, DI-CMTB, DYN2, DYNII”: dynamin 2 (EC:3.6.5.5) Description for “DNM3, KIAA0820, MGC70433”: dynamin 3 (EC:3.6.5.5)
- CBLC: symbol qual_CBLC; KEGG hsa:10193; KEGG hsa:11059; KEGG hsa:23327; KEGG hsa:23624; KEGG hsa:4193; KEGG hsa:4734; KEGG hsa:57154; KEGG hsa:64750. Original Kegg Entry Description for “RNF41, FLRF, MGC45228, NRDP1”: ring finger protein 41 (EC:6.3.2.-) Description for “WWP1, AIP5, DKFZp434D2111, Tiul1, hSDRP1”: WW domain containing E3 ubiquitin protein ligase 1 Description for “NEDD4L, FLJ33870, KIAA0439, NEDD4-2, NEDD4.2, RSP5, hNEDD4-2”: neural precursor cell expressed, developmentally down-regulated 4-like Description for “CBLC, CBL-3, CBL-SL, RNF57”: Cas-Br-M (murine) ecotropic retroviral transforming sequence c Description for “MDM2, HDMX, MGC5370, MGC71221, hdm2”: Mdm2 p53 binding protein homolog (mouse) Description for “NEDD4, KIAA0
- LDLR: symbol qual_LDLR; KEGG hsa:3949; GeneID 3949; OMIM:606945; Ensembl ENSG00000130164; UniProt P01130 LDLR; UniProt Q59FQ1 LDLR; UniProt B4DTQ3 LDLR; UniProt B4DR00 LDLR. Original Kegg Entry Description for “LDLR, FH, FHC, LDLCQ2”: low density lipoprotein receptor
- CLT: symbol qual_CLT; KEGG hsa:1211; KEGG hsa:1212; KEGG hsa:1213; KEGG hsa:8218; GeneID 1211; GeneID 1212; GeneID 1213; GeneID 8218. Original Kegg Entry Description for “CLTA, LCA”: clathrin, light chain A Description for “CLTB, LCB”: clathrin, light chain B Description for “CLTC, CHC, CHC17, CLH-17, CLTCL2, Hc, KIAA0034”: clathrin, heavy chain (Hc) Description for “CLTCL1, CHC22, CLH22, CLTCL, CLTD, FLJ36032”: clathrin, heavy chain-like 1
- AP2: symbol qual_AP2; KEGG hsa:1173; KEGG hsa:1175; KEGG hsa:160; KEGG hsa:161; KEGG hsa:163; GeneID 1173; GeneID 1175; GeneID 160. Original Kegg Entry Description for “AP2M1, AP50, CLAPM1, mu2”: adaptor-related protein complex 2, mu 1 subunit Description for “AP2S1, AP17, AP17-DELTA, CLAPS2”: adaptor-related protein complex 2, sigma 1 subunit Description for “AP2A1, ADTAA, AP2-ALPHA, CLAPA1”: adaptor-related protein complex 2, alpha 1 subunit Description for “AP2A2, ADTAB, CLAPA2, FLJ37177, HIP-9, HIP9, HYPJ”: adaptor-related protein complex 2, alpha 2 subunit Description for “AP2B1, ADTB2, AP105B, AP2-BETA, CLAPB1, DKFZp781K0743”: adaptor-related protein complex 2, beta 1 subunit
- FAM125: symbol qual_FAM125; KEGG hsa:89853; KEGG hsa:93343; GeneID 89853; GeneID 93343; Ensembl ENSG00000196814; Ensembl ENSG00000141971; UniProt Q9H7P6 MVB12B; UniProt Q96EY5 MVB12A. Original Kegg Entry Description for “FAM125B, C9orf28, FLJ00001, MVB12B”: family with sequence similarity 125, member B Description for “FAM125A, CFBP, FLJ32495”: family with sequence similarity 125, member A
- VPS37: symbol qual_VPS37; KEGG hsa:137492; KEGG hsa:155382; KEGG hsa:55048; KEGG hsa:79720; GeneID 137492; GeneID 155382; GeneID 55048; GeneID 79720. Original Kegg Entry Description for “VPS37A, FLJ32642, FLJ42616, HCRP1, PQBP2”: vacuolar protein sorting 37 homolog A (S. cerevisiae) Description for “VPS37D, MGC35352, WBSCR24”: vacuolar protein sorting 37 homolog D (S. cerevisiae) Description for “VPS37C, FLJ20847”: vacuolar protein sorting 37 homolog C (S. cerevisiae) Description for “VPS37B, FLJ12750”: vacuolar protein sorting 37 homolog B (S. cerevisiae)
- VPS28: symbol qual_VPS28; KEGG hsa:51160; GeneID 51160; OMIM:611952; Ensembl ENSG00000160948; UniProt Q9UK41 VPS28; UniProt Q548N1; hgnc HGNC:18178. Original Kegg Entry Description for “VPS28, MGC60323”: vacuolar protein sorting 28 homolog (S. cerevisiae)
- HSPA: symbol qual_HSPA; KEGG hsa:3303; KEGG hsa:3304; KEGG hsa:3305; KEGG hsa:3306; KEGG hsa:3310; KEGG hsa:3312; GeneID 3303; GeneID 3304. Original Kegg Entry Description for “HSPA1A, FLJ54303, FLJ54370, FLJ54392, FLJ54408, FLJ75127, HSP70-1, HSP70-1A, HSP70I, HSP72, HSPA1, HSPA1B”: heat shock 70kDa protein 1A Description for “HSPA1B, FLJ54328, HSP70-1B, HSP70-2, HSPA1A”: heat shock 70kDa protein 1B Description for “HSPA1L, HSP70-1L, HSP70-HOM, HSP70T, hum70t”: heat shock 70kDa protein 1-like Description for “HSPA2, HSP70-2, HSP70-3”: heat shock 70kDa protein 2 Description for “HSPA6”: heat shock 70kDa protein 6 (HSP70B') Description for “HSPA8, HSC54, HSC70, HSC71, HSP71, HSP73, HSPA10, LAP1, MGC131511, MGC29929, NIP71”: heat sh
- DNAJC6: symbol qual_DNAJC6; KEGG hsa:9829; GeneID 9829; OMIM:608375; Ensembl ENSG00000116675; UniProt O75061 DNAJC6; hgnc HGNC:15469; EC 3.1.3.48. Original Kegg Entry Description for “DNAJC6, DJC6, KIAA0473, MGC129914, MGC129915, MGC48436”: DnaJ (Hsp40) homolog, subfamily C, member 6 (EC:3.1.3.48)
- VPS36: symbol qual_VPS36; KEGG hsa:51028; GeneID 51028; OMIM:610903; Ensembl ENSG00000136100; UniProt Q86VN1 VPS36; hgnc HGNC:20312. Original Kegg Entry Description for “VPS36, C13orf9, DKFZp781E0871, EAP45”: vacuolar protein sorting 36 homolog (S. cerevisiae)
- TSG101: symbol qual_TSG101; KEGG hsa:7251; GeneID 7251; OMIM:601387; Ensembl ENSG00000074319; UniProt Q99816 TSG101; hgnc HGNC:15971. Original Kegg Entry Description for “TSG101, TSG10, VPS23”: tumor susceptibility gene 101
- VPS25: symbol qual_VPS25; KEGG hsa:84313; GeneID 84313; OMIM:610907; Ensembl ENSG00000131475; UniProt Q9BRG1 VPS25; hgnc HGNC:28122. Original Kegg Entry Description for “VPS25, DERP9, EAP20, FAP20, MGC10540”: vacuolar protein sorting 25 homolog (S. cerevisiae)
- SNF8: symbol qual_SNF8; KEGG hsa:11267; GeneID 11267; OMIM:610904; Ensembl ENSG00000159210; UniProt Q96H20 SNF8; hgnc HGNC:17028. Original Kegg Entry Description for “SNF8, Dot3, EAP30, VPS22”: SNF8, ESCRT-II complex subunit, homolog (S. cerevisiae)
- CHMP6: symbol qual_CHMP6; KEGG hsa:79643; GeneID 79643; OMIM:610901; Ensembl ENSG00000176108; UniProt Q96FZ7 CHMP6; hgnc HGNC:25675. Original Kegg Entry Description for “CHMP6, FLJ11749, VPS20”: charged multivesicular body protein 6
- CHMP3: symbol qual_CHMP3; KEGG hsa:51652; GeneID 51652; OMIM:610052; Ensembl ENSG00000115561; UniProt Q9Y3E7 CHMP3; hgnc HGNC:29865. Original Kegg Entry Description for “CHMP3, FLJ38114, NEDF, VPS24”: charged multivesicular body protein 3
- CHMP4: symbol qual_CHMP4; KEGG hsa:128866; KEGG hsa:29082; KEGG hsa:92421; GeneID 128866; GeneID 29082; GeneID 92421; OMIM:610897; OMIM:610051. Original Kegg Entry Description for “CHMP4B, C20orf178, CHMP4A, CTPP3, SNF7, SNF7-2, Shax1, VPS32B, Vps32-2, dJ553F4.4”: charged multivesicular body protein 4B Description for “CHMP4A, C14orf123, CHMP4, CHMP4B, FLJ61658, HSPC134, MGC142093, MGC142095, SHAX2, SNF7, SNF7-1, VPS32-1, VPS32A”: charged multivesicular body protein 4A Description for “CHMP4C, MGC22825, SNF7-3, Shax3, VPS32C”: charged multivesicular body protein 4C
- CHMP1B: symbol qual_CHMP1B; KEGG hsa:57132; GeneID 57132; OMIM:606486; Ensembl ENSG00000255112; UniProt Q7LBR1 CHMP1B; hgnc HGNC:24287. Original Kegg Entry Description for “CHMP1B, C10orf2, C18-ORF2, C18orf2, CHMP1.5, Vps46-2, Vps46B, hVps46-2”: charged multivesicular body protein 1B
- CHMP2: symbol qual_CHMP2; KEGG hsa:25978; KEGG hsa:27243; GeneID 25978; GeneID 27243; OMIM:609512; OMIM:610893; Ensembl ENSG00000083937; Ensembl ENSG00000130724. Original Kegg Entry Description for “CHMP2B, CHMP2.5, DKFZp564O123, DMT1, VPS2-2, VPS2B”: charged multivesicular body protein 2B Description for “CHMP2A, BC-2, BC2, CHMP2, VPS2, VPS2A”: charged multivesicular body protein 2A
- PDCD6IP: symbol qual_PDCD6IP; KEGG hsa:10015; GeneID 10015; OMIM:608074; Ensembl ENSG00000170248; UniProt Q8WUM4 PDCD6IP; UniProt E9PFU1 PDCD6IP; UniProt Q6NUS1 PDCD6IP; hgnc HGNC:8766. Original Kegg Entry Description for “PDCD6IP, AIP1, Alix, DRIP4, HP95, MGC17003”: programmed cell death 6 interacting protein
- VPS4: symbol qual_VPS4; KEGG hsa:27183; KEGG hsa:9525; GeneID 27183; GeneID 9525; OMIM:609982; OMIM:609983; Ensembl ENSG00000132612; Ensembl ENSG00000119541. Original Kegg Entry Description for “VPS4A, FLJ22197, SKD1, SKD1A, SKD2, VPS4, VPS4-1”: vacuolar protein sorting 4 homolog A (S. cerevisiae) Description for “VPS4B, SKD1, SKD1B, VPS4-2”: vacuolar protein sorting 4 homolog B (S. cerevisiae)
- VTA1: symbol qual_VTA1; KEGG hsa:51534; GeneID 51534; OMIM:610902; Ensembl ENSG00000009844; UniProt Q9NP79 VTA1; hgnc HGNC:20954. Original Kegg Entry Description for “VTA1, C6orf55, DRG-1, DRG1, FLJ27228, LIP5, My012, SBP1”: Vps20-associated 1 homolog (S. cerevisiae)
- CHMP5: symbol qual_CHMP5; KEGG hsa:51510; GeneID 51510; OMIM:610900; Ensembl ENSG00000086065; UniProt Q9NZZ3 CHMP5; UniProt B4DIR6 CHMP5; hgnc HGNC:26942. Original Kegg Entry Description for “CHMP5, C9orf83, HSPC177, PNAS-2, SNF7DC2, Vps60”: charged multivesicular body protein 5
- CDC42: symbol qual_CDC42; KEGG hsa:998; GeneID 998; OMIM:116952; Ensembl ENSG00000070831; UniProt P60953 CDC42; hgnc HGNC:1736. Original Kegg Entry Description for “CDC42, CDC42Hs, G25K”: cell division cycle 42 (GTP binding protein, 25kDa)
- PRKC: symbol qual_PRKC; KEGG hsa:5584; KEGG hsa:5590; GeneID 5584; GeneID 5590; OMIM:600539; OMIM:176982; Ensembl ENSG00000163558; Ensembl ENSG00000067606. Original Kegg Entry Description for “PRKCI, DXS1179E, MGC26534, PKCI, nPKC-iota”: protein kinase C, iota (EC:2.7.11.13) Description for “PRKCZ, PKC-ZETA, PKC2”: protein kinase C, zeta (EC:2.7.11.13)
- PARD6: symbol qual_PARD6; KEGG hsa:50855; KEGG hsa:84552; KEGG hsa:84612; GeneID 50855; GeneID 84552; GeneID 84612; OMIM:607484; OMIM:608976. Original Kegg Entry Description for “PARD6A, PAR-6A, PAR6, PAR6C, PAR6alpha, TAX40, TIP-40”: par-6 partitioning defective 6 homolog alpha (C. elegans) Description for “PARD6G, FLJ45701, PAR-6G, PAR6gamma”: par-6 partitioning defective 6 homolog gamma (C. elegans) Description for “PARD6B, PAR6B”: par-6 partitioning defective 6 homolog beta (C. elegans)
- PARD3: symbol qual_PARD3; KEGG hsa:56288; GeneID 56288; OMIM:606745; Ensembl ENSG00000148498; UniProt Q8TEW0 PARD3; UniProt F5H5T0 PARD3; UniProt Q6IQ47 PARD3; hgnc HGNC:16051. Original Kegg Entry Description for “PARD3, ASIP, Baz, Bazooka, FLJ21015, PAR3, PAR3alpha, PARD3A, SE2-5L16, SE2-5LT1, SE2-5T2”: par-3 partitioning defective 3 homolog (C. elegans)
- ARF6: symbol qual_ARF6; KEGG hsa:382; GeneID 382; OMIM:600464; Ensembl ENSG00000165527; UniProt P62330 ARF6; UniProt Q6FGZ2 ARF6; hgnc HGNC:659. Original Kegg Entry Description for “ARF6, DKFZp564M0264”: ADP-ribosylation factor 6
- HRAS: symbol qual_HRAS; KEGG hsa:3265; GeneID 3265; OMIM:190020; Ensembl ENSG00000174775; UniProt P01112 HRAS; hgnc HGNC:5173. Original Kegg Entry Description for “HRAS, C-BAS/HAS, C-H-RAS, C-HA-RAS1, CTLO, H-RASIDX, HAMSV, HRAS1, K-RAS, N-RAS, RASH1”: v-Ha-ras Harvey rat sarcoma viral oncogene homolog
- SRC: symbol qual_SRC; KEGG hsa:6714; GeneID 6714; OMIM:190090; Ensembl ENSG00000197122; UniProt P12931 SRC; hgnc HGNC:11283; EC 2.7.10.2. Original Kegg Entry Description for “SRC, ASV, SRC1, c-SRC, p60-Src”: v-src sarcoma (Schmidt-Ruppin A-2) viral oncogene homolog (avian)
- ATP: symbol qual_ATP; KEGG C00002; CHEBI:15422. Original Kegg Entry Adenosine 5'-triphosphate All given names: ATP Adenosine 5'-triphosphate Formula: C10H16N5O13P3
- ADP: symbol qual_ADP; KEGG C00008; CHEBI:16761. Original Kegg Entry Adenosine 5'-diphosphate All given names: ADP Adenosine 5'-diphosphate Formula: C10H15N5O10P2
- RAB5: symbol qual_RAB5; KEGG hsa:5868; KEGG hsa:5869; KEGG hsa:5878; GeneID 5868; GeneID 5869; GeneID 5878; OMIM:179512; OMIM:179514. Original Kegg Entry Description for “RAB5A, RAB5”: RAB5A, member RAS oncogene family Description for “RAB5B”: RAB5B, member RAS oncogene family Description for “RAB5C, L1880, MGC117217, MGC138857, RAB5CL, RAB5L, RABL”: RAB5C, member RAS oncogene family
- RAB11: symbol qual_RAB11; KEGG hsa:8766; KEGG hsa:9230; GeneID 8766; GeneID 9230; OMIM:605570; OMIM:604198; Ensembl ENSG00000103769; Ensembl ENSG00000185236. Original Kegg Entry Description for “RAB11A, MGC1490, YL8”: RAB11A, member RAS oncogene family Description for “RAB11B, H-YPT3, MGC133246”: RAB11B, member RAS oncogene family
- RAB: symbol qual_RAB; KEGG hsa:11031; KEGG hsa:57403; GeneID 11031; GeneID 57403; OMIM:605694; OMIM:612966; Ensembl ENSG00000168461; Ensembl ENSG00000124209. Original Kegg Entry Description for “RAB31, Rab22B”: RAB31, member RAS oncogene family Description for “RAB22A, MGC16770”: RAB22A, member RAS oncogene family
- Phosphatidylinositol-3,4,5-trisphosphate: symbol qual_Phosphatidylinositol345trisphosphate; KEGG C05981; CHEBI:16618. Original Kegg Entry 1,2-Diacyl-sn-glycero-3-phospho-(1'-myo-inositol-3',4',5'-bisphosphate) All given names: Phosphatidylinositol-3,4,5-trisphosphate 1-Phosphatidyl-1D-myo-inositol 3,4,5-trisphosphate 1,2-Diacyl-sn-glycero-3-phospho-(1'-myo-inositol-3',4',5'-bisphosphate) Formula: C11H20O22P4R2
- Cytokine-cytokine receptor interaction: symbol qual_Cytokinecytokine_receptor_interaction; KEGG hsa04060. Original Kegg Entry Cytokine-cytokine receptor interaction - Homo sapiens (human)
- TFRC: symbol qual_TFRC; KEGG hsa:7037; GeneID 7037; OMIM:190010; Ensembl ENSG00000072274; UniProt P02786 TFRC; UniProt A8K6Q8; hgnc HGNC:11763. Original Kegg Entry Description for “TFRC, CD71, T9, TFR, TFR1, TR, TRFR, p90”: transferrin receptor (p90, CD71)
- EPN: symbol qual_EPN; KEGG hsa:22905; KEGG hsa:29924; KEGG hsa:55040; GeneID 22905; GeneID 29924; GeneID 55040; OMIM:607263; OMIM:607262. Original Kegg Entry Description for “EPN2, EHB21, KIAA1065”: epsin 2 Description for “EPN1”: epsin 1 Description for “EPN3, FLJ20778, MGC129899”: epsin 3
- EPS15: symbol qual_EPS15; KEGG hsa:2060; GeneID 2060; OMIM:600051; Ensembl ENSG00000085832; UniProt P42566 EPS15; UniProt B7Z240; hgnc HGNC:3419. Original Kegg Entry Description for “EPS15, AF-1P, AF1P, MLLT5”: epidermal growth factor receptor pathway substrate 15
- LDLRAP1: symbol qual_LDLRAP1; KEGG hsa:26119; GeneID 26119; OMIM:605747; Ensembl ENSG00000157978; UniProt Q5SW96 LDLRAP1; UniProt B3KR97; hgnc HGNC:18640. Original Kegg Entry Description for “LDLRAP1, ARH, ARH1, ARH2, DKFZp586D0624, FHCB1, FHCB2, MGC34705”: low density lipoprotein receptor adaptor protein 1
- DAB2: symbol qual_DAB2; KEGG hsa:1601; GeneID 1601; OMIM:601236; Ensembl ENSG00000153071; UniProt P98082 DAB2; hgnc HGNC:2662. Original Kegg Entry Description for “DAB2, DOC-2, DOC2, FLJ26626”: disabled homolog 2, mitogen-responsive phosphoprotein (Drosophila)
- ADRB3: symbol qual_ADRB3; KEGG hsa:1234; KEGG hsa:153; KEGG hsa:154; KEGG hsa:155; KEGG hsa:2149; KEGG hsa:3577; KEGG hsa:3579; KEGG hsa:7852. Original Kegg Entry Description for “CCR5, CC-CKR-5, CCCKR5, CD195, CKR-5, CKR5, CMKBR5, FLJ78003, IDDM22”: chemokine (C-C motif) receptor 5 Description for “ADRB1, ADRB1R, B1AR, BETA1AR, RHR”: adrenergic, beta-1-, receptor Description for “ADRB2, ADRB2R, ADRBR, B2AR, BAR, BETA2AR”: adrenergic, beta-2-, receptor, surface Description for “ADRB3, BETA3AR, FLJ99960”: adrenergic, beta-3-, receptor Description for “F2R, CF2R, HTR, PAR-1, PAR1, TR”: coagulation factor II (thrombin) receptor Description for “CXCR1, C-C, C-C-CKR-1, CD128, CD181, CDw128a, CKR-1, CMKAR1, IL8R1, IL8RA, IL8RBA”: chemokine

This is Endocytosis (SBML model, repository biomodels-net/path2models).

Organism: Homo sapiens
Annotated as: KEGG hsa04144, GO:0006897

Model of “Endocytosis” in “Homo sapiens (human)”
Endocytosis is a mechanism for cells to remove ligands, nutrients, and plasma membrane (PM) proteins, and lipids from the cell surface, bringing them into the cell interior. Transmembrane proteins entering through clathrin-dependent endocytosis (CDE) have sequences in their cytoplasmic domains that bind to the APs (adaptor-related protein complexes) and enable their rapid removal from the PM. In addition to APs and clathrin, there are numerous accessory proteins including dynamin. Depending on the various proteins that enter the endosome membrane, these cargoes are sorted to distinct destinations. Some cargoes, such as nutrient receptors, are recycled back to the PM. Ubiquitylated membrane proteins, such as activated growth-factor receptors, are sorted into intraluminal vesicles and eventually end up in the lysosome lumen via multivesicular endosomes (MVEs). There are distinct mechanisms of clathrin-independent endocytosis (CIE) depending upon the cargo and the cell type.
Original Entry
KGML comment: “Creation date: May 27, 2011 12:03:55 +0900 (GMT+09:00)”
KGML version was: 0.71 (part 1 of 2)